A KEGG ortholog group

Functional classification
- KEGG Orthology (KO) > Brite Hierarchies > Protein families: genetic information processing > Ribosome biogenesis
- KEGG Orthology (KO) > Brite Hierarchies > RNA family > Non-coding RNAs
- Ribosome biogenesis > Related small nucleolar RNAs > Box C/D snoRNAs > SnoRNAs involved in processing reactions
- Non-coding RNAs > Small nucleolar RNA

Name of this ortholog: small nucleolar RNA SNORD35
KEGG ortholog K14899
Symbol: SNORD35, U35

Genes in model organisms
- Homo sapiens (human): SNORD35A, SNORD35B
- Mus musculus (house mouse): Snord35a, Snord35b
- Rattus norvegicus (rat): Snord35b, Snord35a

References
- Higa S et al. Gene organization and sequence of the region containing the ribosomal protein genes RPL13A and RPS11 in the human genome and conserved features in the mouse  genome. Gene 240:371-7 (1999) doi:10.1016/s0378-1119(99)00429-1
